Mitochondrial pathway: Glyoxylate metabolism
Species: Homo sapiens
Database: MitoCarta3.0 (Rath et al. 2021, PMID:33174596)
Parent terms: is a Amino acid metabolism

Members (8):
- ALDH4A1 (aldehyde dehydrogenase 4 family member A1): (matrix)
- HOGA1 (4-hydroxy-2-oxoglutarate aldolase 1): (matrix)
- AGXT (alanine--glyoxylate aminotransferase): (matrix)
- GRHPR (glyoxylate and hydroxypyruvate reductase): (matrix)
- PRODH2 (proline dehydrogenase 2): (inner membrane)
- GOT2 (glutamic-oxaloacetic transaminase 2): (inner membrane)
- LDHB (lactate dehydrogenase B)
- AGXT2 (alanine--glyoxylate aminotransferase 2): (matrix)
